MK-8722
Rattus norvegicus, Comparative Toxicogenomics Database, MeSH C000625840

Interactions in context:
- MK-8722 promotes the reaction [Lidocaine results in decreased expression of [MTOR protein binds to RPTOR protein binds to MLST8 protein binds to PRAS40 protein binds to DEPTOR protein]] (PMID 37914286)
- MK-8722 promotes the reaction [Lidocaine results in increased expression of MAP1LC3A protein] (PMID 37914286)
- MK-8722 promotes the reaction [Lidocaine results in increased expression of PINK1 protein] (PMID 37914286)
- MK-8722 promotes the reaction [Lidocaine results in increased phosphorylation of PRKAA1 protein] (PMID 37914286)

Effects on cell and tissue processes:
- MK-8722 promotes the reaction [Lidocaine results in increased positive regulation of mitophagy in response to mitochondrial depolarization], in Neurons (PMID 37914286)
